sulfoglycolithocholate(2-) (Homo sapiens): relations recorded in HumanCyc
These relations were computed from reaction records, so a cited paper may support only one of the underlying steps.

sulfoglycolithocholate(2-) is produced from 3'-phosphonato-5'-adenylyl sulfate(4-); glycolithocholate.